Pathway: L-homocysteine biosynthesis
Organism: Hahella chejuensis (strain KCTC 2396)

Class: Amino-acid biosynthesis

Sub-pathway: L-homocysteine from S-adenosyl-L-homocysteine
Step 1 of 1: Adenosylhomocysteinase, gene ahcY (HCH_01532), UniProt Q2SLT4, EC 3.13.2.1
  S-adenosyl-L-homocysteine + H2O = L-homocysteine + adenosine [RHEA:21708]
  Cofactors: NAD(+)
  Location: Cytoplasm
  Evidence for the pathway: by sequence model
